# Ribosome - Homo sapiens (human)
KEGG pathway hsa03010
Organism: Homo sapiens (human) (Eukaryotes > Animals > Mammals > Primates)
Class: Genetic Information Processing > Translation

Genes:
  RNA5-8SN5 (100008587): RNA, 5.8S ribosomal N5 [K01986]
  RNA18SN5 (100008588): RNA, 18S ribosomal N5 [K01979]
  RNA28SN5 (100008589): RNA, 28S ribosomal N5 [K01982]
  RNA5S1 (100169751): RNA, 5S ribosomal 1 [K01981]
  RNA5S2 (100169753): RNA, 5S ribosomal 2 [K01981]
  RNA5S3 (100169754): RNA, 5S ribosomal 3 [K01981]
  RNA5S4 (100169755): RNA, 5S ribosomal 4 [K01981]
  RNA5S5 (100169756): RNA, 5S ribosomal 5 [K01981]
  RNA5S6 (100169757): RNA, 5S ribosomal 6 [K01981]
  RNA5S7 (100169758): RNA, 5S ribosomal 7 [K01981]
  RNA5S8 (100169759): RNA, 5S ribosomal 8 [K01981]
  RNA5S9 (100169760): RNA, 5S ribosomal 9 [K01981]
  RNA5S10 (100169761): RNA, 5S ribosomal 10 [K01981]
  RNA5S11 (100169762): RNA, 5S ribosomal 11 [K01981]
  RNA5S12 (100169763): RNA, 5S ribosomal 12 [K01981]
  RNA5S13 (100169764): RNA, 5S ribosomal 13 [K01981]
  RNA5S14 (100169765): RNA, 5S ribosomal 14 [K01981]
  RNA5S15 (100169766): RNA, 5S ribosomal 15 [K01981]
  RNA5S16 (100169767): RNA, 5S ribosomal 16 [K01981]
  RNA5S17 (100169768): RNA, 5S ribosomal 17 [K01981]
  RPL17-C18orf32 (100526842): RPL17-C18orf32 readthrough [K02880]
  RPL36A-HNRNPH2 (100529097): RPL36A-HNRNPH2 readthrough [K02929]
  RPS10-NUDT3 (100529239): RPS10-NUDT3 readthrough [K02947]
  MRPS31 (10240): mitochondrial ribosomal protein S31 [K17410]
  102723573: 40S ribosomal protein S8-like [K02995]
  102724737: 40S ribosomal protein S8-like [K02995]
  RACK1 (10399): receptor for activated C kinase 1 [K14753]
  MRPL28 (10573): mitochondrial ribosomal protein L28 [K02902]
  RNA18SN1 (106631781): RNA, 18S ribosomal N1 [K01979]
  RNA5-8SN1 (106632260): RNA, 5.8S ribosomal N1 [K01986]
  RNA28SN1 (106632264): RNA, 28S ribosomal N1 [K01982]
  MRPS30 (10884): mitochondrial ribosomal protein S30 [K17409]
  RNA28SN4 (109864272): RNA, 28S ribosomal N4 [K01982]
  RNA18SN4 (109864273): RNA, 18S ribosomal N4 [K01979]
  RNA5-8SN4 (109864274): RNA, 5.8S ribosomal N4 [K01986]
  RNA18SN2 (109864280): RNA, 18S ribosomal N2 [K01979]
  RNA5-8SN2 (109864281): RNA, 5.8S ribosomal N2 [K01986]
  RNA28SN2 (109864282): RNA, 28S ribosomal N2 [K01982]
  RNA18SN3 (109910380): RNA, 18S ribosomal N3 [K01979]
  RNA5-8SN3 (109910381): RNA, 5.8S ribosomal N3 [K01986]
  RNA28SN3 (109910382): RNA, 28S ribosomal N3 [K01982]
  MRPL3 (11222): mitochondrial ribosomal protein L3 [K02906]
  RPL35 (11224): ribosomal protein L35 [K02918]
  MRPL53 (116540): mitochondrial ribosomal protein L53 [K17434]
  MRPL54 (116541): mitochondrial ribosomal protein L54 [K17435]
  RPL39L (116832): ribosomal protein L39 like [K02924]
  CHCHD1 (118487): coiled-coil-helix-coiled-coil-helix domain containing 1
  MRPL52 (122704): mitochondrial ribosomal protein L52 [K17433]
  124905422: 5S ribosomal RNA [K01981]
  124905424: 5S ribosomal RNA [K01981]
  124905425: 5S ribosomal RNA [K01981]
  124905426: 5S ribosomal RNA [K01981]
  124905427: 5S ribosomal RNA [K01981]
  124905428: 5S ribosomal RNA [K01981]
  124905429: 5S ribosomal RNA [K01981]
  124905430: 5S ribosomal RNA [K01981]
  124905431: 5S ribosomal RNA [K01981]
  124905432: 5S ribosomal RNA [K01981]
  124905433: 5S ribosomal RNA [K01981]
  124905434: 5S ribosomal RNA [K01981]
  124905435: 5S ribosomal RNA [K01981]
  124905436: 5S ribosomal RNA [K01981]
  124905437: 5S ribosomal RNA [K01981]
  124905438: 5S ribosomal RNA [K01981]
  MRPL10 (124995): mitochondrial ribosomal protein L10 [K02864]
  MRPL55 (128308): mitochondrial ribosomal protein L55 [K17436]
  RPS4Y2 (140032): ribosomal protein S4 Y-linked 2 [K02987]
  RPL10L (140801): ribosomal protein L10 like [K02866]
  RPL22L1 (200916): ribosomal protein L22 like 1 [K02891]
  FAU (2197): FAU ubiquitin like and ribosomal protein S30 fusion [K02983]
  MRPL21 (219927): mitochondrial ribosomal protein L21 [K02888]
  MRPS27 (23107): mitochondrial ribosomal protein S27 [K17406]
  RPL13A (23521): ribosomal protein L13a [K02872]
  RPL36 (25873): ribosomal protein L36 [K02920]
  MRPL46 (26589): mitochondrial ribosomal protein L46 [K17427]
  MRPS28 (28957): mitochondrial ribosomal protein S28 [K17407]
  MRPS18B (28973): mitochondrial ribosomal protein S18B [K16174]
  MRPL42 (28977): mitochondrial ribosomal protein L42 [K17423]
  MRPL13 (28998): mitochondrial ribosomal protein L13 [K02871]
  MRPL18 (29074): mitochondrial ribosomal protein L18 [K02881]
  MRPL15 (29088): mitochondrial ribosomal protein L15 [K02876]
  MRPL22 (29093): mitochondrial ribosomal protein L22 [K02890]
  MRPL58 (3396): mitochondrial ribosomal protein L58 [K15033; EC 3.1.1.29]
  RPSA2 (388524): ribosomal protein SA 2 [K02998]
  RPSA (3921): ribosomal protein SA [K02998]
  MT-RNR1 (4549): s-rRNA [K01979, K26191]
  MT-RNR2 (4550): l-rRNA [K01982, K26192]
  RPL10A (4736): ribosomal protein L10a [K02865]
  MRPS16 (51021): mitochondrial ribosomal protein S16 [K02959]
  MRPS18C (51023): mitochondrial ribosomal protein S18C [K02963]
  RPS27L (51065): ribosomal protein S27 like [K02978]
  MRPL2 (51069): mitochondrial ribosomal protein L2 [K02886]
  MRPL4 (51073): mitochondrial ribosomal protein L4 [K02926]
  MRPS7 (51081): mitochondrial ribosomal protein S7 [K02992]
  MRPS2 (51116): mitochondrial ribosomal protein S2 [K02967]
  RPL26L1 (51121): ribosomal protein L26 like 1 [K02898]
  RSL24D1 (51187): ribosomal L24 domain containing 1 [K02896]
  MRPL37 (51253): mitochondrial ribosomal protein L37 [K17418]
  MRPL51 (51258): mitochondrial ribosomal protein L51 [K17432]
  MRPL30 (51263): mitochondrial ribosomal protein L30 [K02907]
  MRPL27 (51264): mitochondrial ribosomal protein L27 [K02899]
  MRPL35 (51318): mitochondrial ribosomal protein L35 [K02916]
  MRPS17 (51373): mitochondrial ribosomal protein S17 [K02961]
  MRPL48 (51642): mitochondrial ribosomal protein L48 [K17429]
  MRPS23 (51649): mitochondrial ribosomal protein S23 [K17402]
  MRPS33 (51650): mitochondrial ribosomal protein S33 [K17411]
  MRPL39 (54148): mitochondrial ribosomal protein L39 [K17420]
  MRPS21 (54460): mitochondrial ribosomal protein S21 [K02970]
  MRPL50 (54534): mitochondrial ribosomal protein L50 [K17431]
  MRPL16 (54948): mitochondrial ribosomal protein L16 [K02878]
  AURKAIP1 (54998): aurora kinase A interacting protein 1 [K16830]
  PTCD3 (55037): pentatricopeptide repeat domain 3 [K17659]
  MRPL20 (55052): mitochondrial ribosomal protein L20 [K02887]
  MRPS18A (55168): mitochondrial ribosomal protein S18A [K02963]
  MRPS10 (55173): mitochondrial ribosomal protein S10 [K02946]
  MRPS22 (56945): mitochondrial ribosomal protein S22 [K17401]
  MRPL47 (57129): mitochondrial ribosomal protein L47 [K17428]
  MRPS35 (60488): mitochondrial ribosomal protein S35 [K17413]
  RPL3 (6122): ribosomal protein L3 [K02925]
  RPL3L (6123): ribosomal protein L3 like [K02925]
  RPL4 (6124): ribosomal protein L4 [K02930]
  RPL5 (6125): ribosomal protein L5 [K02932]
  RPL6 (6128): ribosomal protein L6 [K02934]
  RPL7 (6129): ribosomal protein L7 [K02937]
  RPL7A (6130): ribosomal protein L7a [K02936]
  RPL8 (6132): ribosomal protein L8 [K02938]
  RPL9 (6133): ribosomal protein L9 [K02940]
  RPL10 (6134): ribosomal protein L10 [K02866]
  RPL11 (6135): ribosomal protein L11 [K02868]
  RPL12 (6136): ribosomal protein L12 [K02870]
  RPL13 (6137): ribosomal protein L13 [K02873]
  RPL15 (6138): ribosomal protein L15 [K02877]
  RPL17 (6139): ribosomal protein L17 [K02880]
  RPL18 (6141): ribosomal protein L18 [K02883]
  RPL18A (6142): ribosomal protein L18a [K02882]
  RPL19 (6143): ribosomal protein L19 [K02885]
  RPL21 (6144): ribosomal protein L21 [K02889]
  RPL22 (6146): ribosomal protein L22 [K02891]
  RPL23A (6147): ribosomal protein L23a [K02893]
  MRPL23 (6150): mitochondrial ribosomal protein L23 [K02892]
  RPL24 (6152): ribosomal protein L24 [K02896]
  RPL26 (6154): ribosomal protein L26 [K02898]
  RPL27 (6155): ribosomal protein L27 [K02901]
  RPL30 (6156): ribosomal protein L30 [K02908]
  RPL27A (6157): ribosomal protein L27a [K02900]
  RPL28 (6158): ribosomal protein L28 [K02903]
  RPL29 (6159): ribosomal protein L29 [K02905]
  RPL31 (6160): ribosomal protein L31 [K02910]
  RPL32 (6161): ribosomal protein L32 [K02912]
  RPL34 (6164): ribosomal protein L34 [K02915]
  RPL35A (6165): ribosomal protein L35a [K02917]
  RPL36AL (6166): ribosomal protein L36a like [K02929]
  RPL37 (6167): ribosomal protein L37 [K02922]
  RPL37A (6168): ribosomal protein L37a [K02921]
  RPL38 (6169): ribosomal protein L38 [K02923]
  RPL39 (6170): ribosomal protein L39 [K02924]
  RPL41 (6171): ribosomal protein L41 [K02928]
  RPL36A (6173): ribosomal protein L36a [K02929]
  RPLP0 (6175): ribosomal protein lateral stalk subunit P0 [K02941]
  RPLP1 (6176): ribosomal protein lateral stalk subunit P1 [K02942]
  RPLP2 (6181): ribosomal protein lateral stalk subunit P2 [K02943]
  MRPL12 (6182): mitochondrial ribosomal protein L12 [K02935]
  MRPS12 (6183): mitochondrial ribosomal protein S12 [K02950]
  RPS2 (6187): ribosomal protein S2 [K02981]
  RPS3 (6188): ribosomal protein S3 [K02985]
  RPS3A (6189): ribosomal protein S3A [K02984]
  RPS4X (6191): ribosomal protein S4 X-linked [K02987]
  RPS4Y1 (6192): ribosomal protein S4 Y-linked 1 [K02987]
  RPS5 (6193): ribosomal protein S5 [K02989]
  RPS6 (6194): ribosomal protein S6 [K02991]
  RPS7 (6201): ribosomal protein S7 [K02993]
  RPS8 (6202): ribosomal protein S8 [K02995]
  RPS9 (6203): ribosomal protein S9 [K02997]
  RPS10 (6204): ribosomal protein S10 [K02947]
  RPS11 (6205): ribosomal protein S11 [K02949]
  RPS12 (6206): ribosomal protein S12 [K02951]
  RPS13 (6207): ribosomal protein S13 [K02953]
  RPS14 (6208): ribosomal protein S14 [K02955]
  RPS15 (6209): ribosomal protein S15 [K02958]
  RPS15A (6210): ribosomal protein S15a [K02957]
  RPS16 (6217): ribosomal protein S16 [K02960]
  RPS17 (6218): ribosomal protein S17 [K02962]
  RPS18 (6222): ribosomal protein S18 [K02964]
  RPS19 (6223): ribosomal protein S19 [K02966]
  RPS20 (6224): ribosomal protein S20 [K02969]
  RPS21 (6227): ribosomal protein S21 [K02971]
  RPS23 (6228): ribosomal protein S23 [K02973]
  RPS24 (6229): ribosomal protein S24 [K02974]
  RPS25 (6230): ribosomal protein S25 [K02975]
  RPS26 (6231): ribosomal protein S26 [K02976]
  RPS27 (6232): ribosomal protein S27 [K02978]
  RPS27A (6233): ribosomal protein S27a [K02977]
  RPS28 (6234): ribosomal protein S28 [K02979]
  RPS29 (6235): ribosomal protein S29 [K02980]
  MRPL17 (63875): mitochondrial ribosomal protein L17 [K02879]
  MRPS14 (63931): mitochondrial ribosomal protein S14 [K02954]
  MRPS25 (64432): mitochondrial ribosomal protein S25 [K17404]
  MRPL14 (64928): mitochondrial ribosomal protein L14 [K02874]
  MRPS26 (64949): mitochondrial ribosomal protein S26 [K17405]
  MRPS24 (64951): mitochondrial ribosomal protein S24 [K17403]
  MRPS15 (64960): mitochondrial ribosomal protein S15 [K02956]
  MRPS11 (64963): mitochondrial ribosomal protein S11 [K02948]
  MRPS9 (64965): mitochondrial ribosomal protein S9 [K02996]
  MRPS6 (64968): mitochondrial ribosomal protein S6 [K02990]
  MRPS5 (64969): mitochondrial ribosomal protein S5 [K02988]
  MRPL41 (64975): mitochondrial ribosomal protein L41 [K17422]
  MRPL40 (64976): mitochondrial ribosomal protein L40 [K17421]
  MRPL38 (64978): mitochondrial ribosomal protein L38 [K17419]
  MRPL36 (64979): mitochondrial ribosomal protein L36 [K02919]
  MRPL34 (64981): mitochondrial ribosomal protein L34 [K02914]
  MRPL32 (64983): mitochondrial ribosomal protein L32 [K02911]
  MRPL11 (65003): mitochondrial ribosomal protein L11 [K02867]
  MRPL9 (65005): mitochondrial ribosomal protein L9 [K02939]
  MRPL1 (65008): mitochondrial ribosomal protein L1 [K02863]
  MRPL44 (65080): mitochondrial ribosomal protein L44 [K17425; EC 3.1.26.-]
  MRPS34 (65993): mitochondrial ribosomal protein S34 [K17412]
  UBA52 (7311): ubiquitin A-52 residue ribosomal protein fusion product 1 [K02927]
  MRPL49 (740): mitochondrial ribosomal protein L49 [K17430]
  DAP3 (7818): death associated protein 3 [K17408]
  MRPL57 (78988): mitochondrial ribosomal protein L57
  MRPL24 (79590): mitochondrial ribosomal protein L24 [K02895]
  MRPL45 (84311): mitochondrial ribosomal protein L45 [K17426]
  MRPL43 (84545): mitochondrial ribosomal protein L43 [K17424]
  RPL14 (9045): ribosomal protein L14 [K02875]
  GADD45GIP1 (90480): GADD45G interacting protein 1
  KGD4 (92259): alpha-ketoglutarate dehydrogenase subunit 4 [K17414]
  RPL23 (9349): ribosomal protein L23 [K02894]
  MRPL33 (9553): mitochondrial ribosomal protein L33 [K02913]
  MRPL19 (9801): mitochondrial ribosomal protein L19 [K02884]

References:
  Ban N et al. Placement of protein and RNA structures into a 5 A-resolution map of the 50S ribosomal subunit. Nature 400:841-847 (1999) doi:10.1038/23641
  Clemons WM Jr et al. Structure of a bacterial 30S ribosomal subunit at 5.5 A resolution. Nature 400:833-840 (1999) doi:10.1038/23631
  Cate JH et al. X-ray crystal structures of 70S ribosome functional complexes. Science 285:2095-2104 (1999) doi:10.1126/science.285.5436.2095
  Ban N et al. The complete atomic structure of the large ribosomal subunit at 2.4 A resolution. Science 289:905-920 (2000) doi:10.1126/science.289.5481.905
  Nissen P et al. The structural basis of ribosome activity in peptide bond synthesis. Science 289:920-930 (2000) doi:10.1126/science.289.5481.920
  Wimberly BT et al. Structure of the 30S ribosomal subunit. Nature 407:327-339 (2000) doi:10.1038/35030006
  Carter AP et al. Functional insights from the structure of the 30S ribosomal subunit and its interactions with antibiotics. Nature 407:340-348 (2000) doi:10.1038/35030019
  Noeske J et al. High-resolution structure of the Escherichia coli ribosome. Nat Struct Mol Biol 22:336-41 (2015) doi:10.1038/nsmb.2994
  Armache JP et al. Promiscuous behaviour of archaeal ribosomal proteins: implications for eukaryotic ribosome evolution. Nucleic Acids Res 41:1284-93 (2013) doi:10.1093/nar/gks1259
  Anger AM et al. Structures of the human and Drosophila 80S ribosome. Nature 497:80-5 (2013) doi:10.1038/nature12104
  Khatter H et al. Structure of the human 80S ribosome. Nature 520:640-5 (2015) doi:10.1038/nature14427
  Naganuma T et al. Structural basis for translation factor recruitment to the eukaryotic/archaeal ribosomes. J Biol Chem 285:4747-56 (2010) doi:10.1074/jbc.M109.068098
